UMP biosynthesis via salvage pathway in Bordetella parapertussis (strain 12822 / ATCC BAA-587 / NCTC 13253)

Class: Pyrimidine metabolism

Sub-pathway: UMP from uracil
Step 1 of 1: Uracil phosphoribosyltransferase, gene upp (BPP1149), UniProt Q7WB58, EC 2.4.2.9
  UMP + diphosphate = 5-phospho-alpha-D-ribose 1-diphosphate + uracil [RHEA:13017]
  Cofactors: Mg(2+)
  Regulation: Allosterically activated by GTP.
  Function: Catalyzes the conversion of uracil and 5-phospho-alpha-D-ribose 1-diphosphate (PRPP) to UMP and diphosphate.
  Evidence for the pathway: by sequence model
